FTH1 (Homo sapiens): relations recorded in Recon X
These relations were computed from reaction records, so a cited paper may support only one of the underlying steps.

FTH1 catalyses a step that follows the step catalysed by CYBRD1 [PMID 2154449, 9162052, 9722559, 11230685, 12755454, 16405854]; SLC40A1 [PMID 2154449, 9162052, 9722559, 16405854].
FTH1 catalyses a step that precedes the step catalysed by CYBRD1 [PMID 2154449, 9162052, 9722559, 11230685, 12755454, 16405854]; SLC11A2 [PMID 2154449, 9162052, 9722559, 16405854].
FTH1 controls consumption of iron(2+) [PMID 2154449, 8695634, 9162052, 9722559, 16405854]; iron(3+) [PMID 2154449, 9162052, 9722559, 16405854].
FTH1 controls production of iron(2+) [PMID 2154449, 9162052, 9722559, 16405854]; iron(3+) [PMID 2154449, 9162052, 9722559, 16405854].